Pathway figure: Focal Adhesions Regulate AB Signaling & Cell Death in Alzheimer’s Disease
Paper: Focal Adhesions Regulate Aβ Signaling & Cell Death in Alzheimer’s Disease. John Caltagarone, et al. Biochim Biophys Acta. ;1772(4):438-445. PMC1876750, F2
Candidate Homo sapiens genes, from OCR of the figure and alias matching: CAT, KEAP1, BPTF

Caption: Fibrillar Aβ binds to integrin and activates FA signaling pathway to regulate cell cycle through different pathways including MAPK, PI3-K, and GSK-3β kinases (see text for details). The FA also receives input by growth factor receptors and cell-cell adhesions (cadherins). The sum of all inputs determines gene expression for cell survival and/or cell cycle progression through numerous transcriptional regulators. Signaling inputs from the ECM, growth factor receptors, and cadherins to the FA unit in the cytoplasm regulates cell cycle progression. Transcriptional regulators and nuclear events are denoted in black boxes.
